EC 2.5.1.64: 2-succinyl-6-hydroxy-2,4-cyclohexadiene-1-carboxylate synthase (BRENDA)
Class: Transferases > Transferring alkyl or aryl groups, other than methyl groups > Transferring alkyl or aryl groups, other than methyl groups (only sub-subclass identified to date)
transferred to EC 2.2.1.9 and EC 4.2.99.20.